FGG mutation
KEGG variant 2266v1, Homo sapiens
Type: Loss of function
Gene: FGG  fibrinogen gamma chain isoform gamma-B precursor

## Variations
* mutations; OmimVar: 134850

## Networks
* Coagulation cascade (nt06514)
* IgSF CAM signaling (nt06546)
* Integrin signaling (nt06548)

## Diseases
* Congenital fibrinogen deficiency (H00222)

## References
* Zhang Y et al. The genetics of venous thromboembolism: a systematic review of thrombophilia families. J Thromb Thrombolysis 51:359-369 (2021) PMID:32623564
* Neerman-Arbez M. Molecular basis of fibrinogen deficiency. Pathophysiol Haemost Thromb 35:187-98 (2006) PMID:16855369
